Reaction: 1,2-Diacyl-sn-glycerol(16:1(9Z)/16:0) (MNXM1091520) + Phosphatidylethanolamine(16:0/18:2(9Z,12Z)) (MNXM1093849) = Triacylglycerol (16:1(9Z)/16:0/18:2(9Z,12Z)) (MNXM1094192) + 1-hexadecanoyl-sn-glycero-3-phosphoethanolamine (MNXM32511)
Not balanced or not checked.

The same reaction in each source database:
- BiGG: 1-Acyl-sn-glycero-3-phosphoethanolamine (n-C16:0) + Triacylglycerol (16:1(9Z)/16:0/18:2(9Z,12Z)) = 1,2-Diacyl-sn-glycerol(16:1(9Z)/16:0) + Phosphatidylethanolamine(16:0/18:2(9Z,12Z))

Names: Phospholipid: diacylglycerol acyltransferase (16:1(9Z)/16:0/18:2(9Z,12Z))

Source identifiers: BiGG PLDAGAT_HDE_PALM_LNA_PE_10_c
MetaNetX MNXR161492
